PMT3 (SGD:S000005848)
Organism: Saccharomyces cerevisiae S288C
Type: Gene Ontology causal activity model

Annotated activities:
- PMT3 has dolichyl-phosphate-mannose-protein mannosyltransferase activity [PMID 8585318]
- PMT3 acts in protein O-linked glycosylation via mannose [PMID 9184828]
- PMT3 acts in protein O-linked glycosylation [PMID 8585318]
Other statements:
- PMT3 (located in endoplasmic reticulum) [PMID 26928762]
- PMT3 (part of dolichyl-phosphate-mannose-protein mannosyltransferase Pmt1p-Pmt3p dimer complex) [PMID 12551906]
- PMT3 (part of dolichyl-phosphate-mannose-protein mannosyltransferase Pmt5p-Pmt3p dimer complex) [PMID 12551906]